Pathway figure: Neuronal defense systems
Paper: Can Co-Activation of Nrf2 and Neurotrophic Signaling Pathway Slow Alzheimer’s Disease?. Kelsey E. Murphy, et al. Int J Mol Sci. 2017 Jun;18(6):1168. PMC5485992, Figure 2
Candidate Homo sapiens genes, from OCR of the figure and alias matching: BDNF, FGFR1, MTOR, APP, IDE, PRX, TFAM, GCLM, NQO1

Caption: Neuronal defense systems. A group of natural products appear to activate unknown signaling pathways (dotted lines) that lead to the activation of neurotrophic (CREB) and antioxidant (Nrf2-ARE) defense systems in neurons. FGFR1 activated by fibroblast growth factors (FGFs) induces Ras-MEK and PLCγ-PKC signaling pathways that activate CREB and Nrf2. TrkB activated by brain-derived neurotrophic factor (BDNF) and 7,8-DHF induces PLCγ-PKC and PI3K-Akt signaling pathways that activate CREB and maybe Nrf2. Insulin receptors (IRs) activated by insulin or IGFs induce IRS-1-PI3K-Akt signaling pathway that activates CREB and maybe Nrf2. Activated Akt inhibits mTOR to activate autophagy, increases APP excretion and IDE expression to reduce Aβ peptides, and inhibits GSK3β to reduce p-tau. Activated CREB enhances synaptic transmission, neuron survival, and learning and memory. Activated Nrf2 binds to ARE and increases the expression of antioxidant and detoxifying enzymes involved in Fe2+ homeostasis, redox regulation, and GSH synthesis and metabolism. Activated Nrf2 also enhances mitochondrial biogenesis by increasing the expression of PGC1α, TFAM, Nrf1, and Bcl-2. (↑: increases; blue arrows: activate/cause; red lines: inhibit; light blue dotted arrows: may activate).
